Reaction: 2-maleylacetate:NAD+ oxidoreductase
KEGG reaction R07781

Equation:
2-Bromomaleylacetate + NADH + H+ <=> 2-Maleylacetate + NAD+ + Bromide

Compounds:
NAD+ (C00003, C21H28N7O14P2)
NADH (C00004, C21H29N7O14P2)
H+ (C00080, H)
Bromide (C01324, Br)
2-Maleylacetate (C02222, C6H6O5)
2-Bromomaleylacetate (C16249, C6H5BrO5)

Substrate-product pairs:
NAD+ / NADH (RC00001)
2-Maleylacetate / 2-Bromomaleylacetate (RC01335)

Pathways:
Fluorobenzoate degradation (map00364)
Microbial metabolism in diverse environments (map01120)
Degradation of aromatic compounds (map01220)

Enzymes:
maleylacetate reductase (EC 1.3.1.32)

Orthologs:
maleylacetate reductase (K00217)
